The role of MAB-5 and CWN-1 in QL.a/p
MAB-5/Hox regulates the Q neuroblast transcriptome, including cwn-1/Wnt, to mediate posterior migration in Caenorhabditis elegans. Vitoria K. Paolillo, et al. bioRxiv. 2023 Nov 11;NA(NA). PMC10659417, F6

A) A pathway diagram of MAB-5 function. B) A cellular diagram of MAB-5 function. In the absence of the EGL-20/Wnt signal, QR.a/p polarizes and migrates anteriorly, as do QL.a/p from egl-20 and mab-5 mutants. EGL-20/Wnt acutely inhibits anterior migration of QL.a/p via a non-canonical Wnt signaling pathway, and activates MAB-5 expression in QL.a/p via canonical Wnt signaling. cwn-1 expression in QL.a/p is activated by MAB-5, and CWN-1 acts in an autocrine manner to maintain inhibition of anterior migration, in parallel to EGL-20

Text mining of the figure suggests these Caenorhabditis elegans genes: egl-20, cwn-1, mab-5
